Glycerophospholipid metabolism (PW002493)

Organism: Saccharomyces cerevisiae S288C
Source: YMDB

Proteins
Ethanolamine kinase (EKI1, YDR147W, Q03764); Choline kinase (CKI1, YLR133W, P20485); 1-acylglycerol-3-phosphate O-acyltransferase ICT1 (ICT1, YLR099C, Q12385); Probable 1-acyl-sn-glycerol-3-phosphate acyltransferase (SLC1, YDL052C, P33333); Lysophosphatidylcholine acyltransferase (TAZ1, YPR140W, Q06510); Glycerol-3-phosphate O-acyltransferase 1 (GPT1, YBL011W, P32784); Glycerol-3-phosphate O-acyltransferase 2 (GPT2, YKR067W, P36148); Lysophospholipid acyltransferase (ALE1, YOR175C, Q08548); CTP-dependent diacylglycerol kinase 1 (DGK1, YOR311C, Q12382); Glycerol-3-phosphate dehydrogenase [NAD+] 1 (GPD1, YDL022W, Q00055); Glycerophosphodiester phosphodiesterase GDE1 (GDE1, YPL110C, Q02979); Glycerol-3-phosphate dehydrogenase [NAD+] 2, mitochondrial (GPD2, YOL059W, P41911); Probable glycerophosphodiester phosphodiesterase YPL206C (PGC1, YPL206C, Q08959); Glycerol-3-phosphate dehydrogenase, mitochondrial (GUT2, YIL155C, P32191); CDP-diacylglycerol--glycerol-3-phosphate 3-phosphatidyltransferase (PGS1, YCL004W, P25578); Cholinephosphotransferase 1 (CPT1, YNL130C, P17898); Choline-phosphate cytidylyltransferase (PCT1, YGR202C, P13259); Choline/ethanolaminephosphotransferase 1 (EPT1, YHR123W, P22140); CDP-diacylglycerol--serine O-phosphatidyltransferase (CHO1, YER026C, P08456); Ethanolamine-phosphate cytidylyltransferase (MUQ1, YGR007W, P33412); CDP-diacylglycerol--inositol 3-phosphatidyltransferase (PIS1, YPR113W, P06197); NADPH-dependent 1-acyldihydroxyacetone phosphate reductase (AYR1, YIL124W, P40471); Phosphatidylethanolamine N-methyltransferase (PEM1, YGR157W, P05374); Phosphatidate cytidylyltransferase (CDS1, YBR029C, P38221); Phospholipase D1 (SPO14, YKR031C, P36126); Lysophospholipase 3 (PLB3, YOL011W, Q08108); Lysophospholipase 1 (PLB1, YMR008C, P39105); Lysophospholipase NTE1 (NTE1, YML059C, Q04958); Lysophospholipase 2 (PLB2, YMR006C, Q03674); Lipid phosphate phosphatase 1 (LPP1, YDR503C, Q04396); Diacylglycerol pyrophosphate phosphatase 1 (DPP1, YDR284C, Q05521); Lipase 5 (TGL5, YOR081C, Q12043); Lipase 4 (TGL4, YKR089C, P36165); Phosphatidylglycerophosphatase GEP4, mitochondrial (GEP4, YHR100C, P38812); Phosphatidylserine decarboxylase proenzyme 1, mitochondrial (PSD1, YNL169C, P39006); Phosphatidylserine decarboxylase proenzyme 2 (PSD2, YGR170W, P53037); Phosphatidic acid phosphohydrolase 1 (PAH1, YMR165C, P32567); Lysophosphatidic acid:oleoyl-CoA acyltransferase 1 (LOA1, YPR139C, Q06508); Ethanolaminephosphotransferase 1 (SELENOI, Q9C0D9)

Metabolites
Ethanolamine; Acetaldehyde; Coenzyme A; CDP; Palmitic acid; Glycerol 3-phosphate; Citicoline; Adenosine triphosphate; NAD; O-Phosphoethanolamine; NADH; 1-palmitoylglycerone 3-phosphate; Phosphorylcholine; Pyrophosphate; Choline; 1-Phosphatidyl-D-myo-inositol; LPA(16:0/0:0); Dihydroxyacetone phosphate acyl ester; Cytidine triphosphate; Palmityl-CoA; Glycerophosphocholine; Dihydroxyacetone phosphate; CDP-Ethanolamine; Cytidine monophosphate; NADPH; NADP; hexadec-2-enoyl-CoA; palmitoyl-CoA; sn-Glycero-3-phosphocholine; cerotic acid; lysophosphatidic acid; hydron; water; phosphate; ADP; sn-glycerol 3-phosphate; glycerol 1-phosphate; DG(16:0/16:0/0:0); PA(16:0/0:0); PA(16:0/16:0); PA(16:0/18:1(9Z)); PA(18:1(9Z)/18:1(9Z)); PA(18:1(9Z)/0:0); PC(14:0/0:0); PC(14:0/16:0); PC(14:0/16:1(9Z)); PC(14:1(9Z)/16:1(9Z)); PC(16:0/0:0); PC(16:0/16:0); PC(16:0/16:1(9Z)); PC(16:0/18:0); PC(16:0/18:1(9Z)); PC(16:1(9Z)/16:1(9Z)); PC(16:1(9Z)/18:1(9Z)); PC(18:0/0:0); PC(18:0/18:0); PC(18:0/18:1(9Z)); PC(18:1(9Z)/0:0); PC(18:1(9Z)/18:1(9Z)); PE(14:0/16:1(9Z)); PE(14:1(9Z)/16:0); PE(16:0/16:0); PE(16:0/16:1(9Z)); PE(16:0/18:1(9Z)); PE(16:1(9Z)/16:1(9Z)); PE(16:1(9Z)/18:1(9Z)); PE(18:0/16:1(9Z)); PE(18:0/18:1(9Z)); PE(18:1(9Z)/18:1(9Z)); PS(16:0/16:0); PS(18:0/18:1(9Z)); Glycerone phosphate

Reactions of these enzymes among the pathway's metabolites
1. Ethanolamine + Adenosine triphosphate => ADP + hydron + O-Phosphoethanolamine; enzyme: Ethanolamine kinase (EKI1), Choline kinase (CKI1)
2. hydron + Cytidine triphosphate + O-Phosphoethanolamine => Pyrophosphate + CDP-Ethanolamine; enzyme: Ethanolamine-phosphate cytidylyltransferase (MUQ1)
3. Ethanolamine + Adenosine triphosphate => Adenosine diphosphate + Hydrogen Ion + O-Phosphoethanolamine; enzyme: Ethanolamine kinase (EKI1)
4. Glycerone phosphate + Palmityl-CoA <=> Coenzyme A + 1-palmitoylglycerone 3-phosphate; enzyme: Glycerol-3-phosphate O-acyltransferase 1 (GPT1), Glycerol-3-phosphate O-acyltransferase 2 (GPT2)
5. 1-palmitoylglycerone 3-phosphate + NADPH + hydron => PA(16:0/0:0) + NADP; enzyme: NADPH-dependent 1-acyldihydroxyacetone phosphate reductase (AYR1)
6. PA(16:0/0:0) + Palmityl-CoA => DG(16:0/16:0/0:0) + Coenzyme A; enzyme: Probable 1-acyl-sn-glycerol-3-phosphate acyltransferase (SLC1), Lipase 4 (TGL4), Lysophosphatidic acid:oleoyl-CoA acyltransferase 1 (LOA1)
7. DG(16:0/16:0/0:0) + Cytidine triphosphate => PA(16:0/16:0) + Hydrogen Ion + CDP; enzyme: CTP-dependent diacylglycerol kinase 1 (DGK1)
8. PA(16:0/16:0) + water => DG(16:0/16:0/0:0) + phosphate; enzyme: Phosphatidic acid phosphohydrolase 1 (PAH1)
9. CDP-Ethanolamine + DG(16:0/16:0/0:0) <=> PE(14:0/16:1(9Z)) + Cytidine monophosphate + hydron; enzyme: Choline/ethanolaminephosphotransferase 1 (EPT1)
10. DG(16:0/16:0/0:0) + CDP-Ethanolamine => Cytidine monophosphate + hydron + PE(16:0/16:0); enzyme: Ethanolaminephosphotransferase 1 (SELENOI)
11. PE(16:0/16:0) => PC(16:0/16:0); enzyme: Phosphatidylethanolamine N-methyltransferase (PEM1)
12. PC(16:0/16:0) + water => Choline + hydron + PA(16:0/16:0); enzyme: Phospholipase D1 (SPO14)
13. Choline + Adenosine triphosphate => ADP + hydron + Phosphorylcholine; enzyme: Choline kinase (CKI1)
14. Phosphorylcholine + Cytidine triphosphate + hydron => Citicoline + Pyrophosphate; enzyme: Choline-phosphate cytidylyltransferase (PCT1)
15. Citicoline + DG(16:0/16:0/0:0) => PC(16:0/16:0) + Cytidine monophosphate + hydron; enzyme: Cholinephosphotransferase 1 (CPT1)
16. PC(16:0/16:0) + water => Glycerophosphocholine + hydron + Palmitic acid; enzyme: Lysophospholipase NTE1 (NTE1)
17. PA(16:0/0:0) + Palmitic acid => PA(16:0/16:0) + Coenzyme A; enzyme: Probable 1-acyl-sn-glycerol-3-phosphate acyltransferase (SLC1), Lipase 4 (TGL4), Lysophosphatidic acid:oleoyl-CoA acyltransferase 1 (LOA1)
18. Glycerophosphocholine + water => hydron + Glycerol 3-phosphate + Choline; enzyme: Glycerophosphodiester phosphodiesterase GDE1 (GDE1)
19. Choline + Adenosine triphosphate => Adenosine diphosphate + Hydrogen Ion + Phosphorylcholine; enzyme: Choline kinase (CKI1)
20. Glycerol 3-phosphate + hexadec-2-enoyl-CoA => Coenzyme A + PA(16:0/0:0); enzyme: Glycerol-3-phosphate O-acyltransferase 1 (GPT1)
21. PA(16:0/0:0) + Palmityl-CoA => Coenzyme A + PA(16:0/16:0); enzyme: Probable 1-acyl-sn-glycerol-3-phosphate acyltransferase (SLC1), Lipase 4 (TGL4), Lysophosphatidic acid:oleoyl-CoA acyltransferase 1 (LOA1)
22. Dihydroxyacetone phosphate + NADH + Hydrogen Ion <=> Glycerol 3-phosphate + NAD; enzyme: Glycerol-3-phosphate dehydrogenase [NAD+] 1 (GPD1), Glycerol-3-phosphate dehydrogenase [NAD+] 2, mitochondrial (GPD2)
23. Glycerone phosphate + NADH + hydron => NAD + Glycerol 3-phosphate; enzyme: Glycerol-3-phosphate dehydrogenase [NAD+] 1 (GPD1), Glycerol-3-phosphate dehydrogenase [NAD+] 2, mitochondrial (GPD2)
24. LPA(16:0/0:0) + water <=> DG(16:0/16:0/0:0) + phosphate + hydron; enzyme: Diacylglycerol pyrophosphate phosphatase 1 (DPP1)
25. PC(14:0/16:0) => PE(14:0/16:1(9Z)) + Carbon dioxide; enzyme: Phosphatidylserine decarboxylase proenzyme 1, mitochondrial (PSD1), Phosphatidylserine decarboxylase proenzyme 2 (PSD2)